Relations of Homo sapiens alpha-Neup5NAc-(2->3)-beta-D-Galp-(1->4)-beta-D-GlcpNAc-(1->3)-beta-D-Galp-(1->4)-beta-D-Glcp-(1<->1')-Cer in Recon X, through Pathway Commons
Pathway Commons derived these pairs by rule from the database's reactions. Any PMIDs belong to those reactions, and may not test the pair.

alpha-Neup5NAc-(2->3)-beta-D-Galp-(1->4)-beta-D-GlcpNAc-(1->3)-beta-D-Galp-(1->4)-beta-D-Glcp-(1<->1')-Cer is produced from CMP-N-acetyl-beta-neuraminate(2-) [PMID 10206952]; beta-D-galactosyl-(1->4)-N-acetyl-beta-D-glucosaminyl-(1->3)-beta-D-galactosyl-(1->4)-beta-D-glucosylceramide [PMID 10206952].
alpha-Neup5NAc-(2->3)-beta-D-Galp-(1->4)-beta-D-GlcpNAc-(1->3)-beta-D-Galp-(1->4)-beta-D-Glcp-(1<->1')-Cer is used to produce alpha-Neu5Ac-(2->3)-beta-D-Gal (1->4)-[alpha-L-Fuc-(1->3)]-beta-D-GlcNAc-(1->3)-beta-D-Gal-(1->4)-beta-D-Glc-(1<->1')-Cer [PMID 10386598]; cytidine 5'-monophosphate(2-) [PMID 9199191].
alpha-Neup5NAc-(2->3)-beta-D-Galp-(1->4)-beta-D-GlcpNAc-(1->3)-beta-D-Galp-(1->4)-beta-D-Glcp-(1<->1')-Cer reacts with CMP-N-acetyl-beta-neuraminate(2-) [PMID 9199191]; GDP-L-fucose(2-) [PMID 10386598].